D-Galactosyl-(1->4)-beta-D-glucosyl-R
KEGG compound C04247
Also called: D-Galactosyl-1,4-beta-D-glucosyl-R; beta-D-Galactosyl-(1->4)-beta-D-glucosyl-R

## Properties
- Formula: C12H21O11R

## Reactions
- UDP-alpha-D-galactose + D-Galactosyl-(1->4)-beta-D-glucosyl-R <=> UDP + D-Galactosyl-(1->3)-beta-D-galactosyl-(1->4)-beta-D-glucosyl-R (R04431, EC 2.4.1.179)

## Comment
- Generic compound in reaction hierarchy

## Cross-references
- PubChem: 6912
